RHEA:26446: malonyl CoA reductase (malonate semialdehyde-forming)

Enzyme classification: EC 1.2.1.75, malonyl CoA reductase (malonate semialdehyde-forming)
Equation: 3-oxopropanoate + NADP(+) + CoA = malonyl-CoA + NADPH + H(+)
Left side:
- 3-oxopropanoate: CHEBI:33190; formula C3H3O3, charge -1; SMILES O=CCC(=O)[O-]
- NADP(+) [NADP(3−)]: CHEBI:58349; formula C21H25N7O17P3, charge -3; SMILES NC(=O)c1ccc[n+]([C@@H]2O[C@H](COP(=O)([O-])OP(=O)([O-])OC[C@H]3O[C@@H](n4cnc5c(N)ncnc54)[C@H](OP(=O)([O-])[O-])[C@@H]3O)[C@@H](O)[C@H]2O)c1
- CoA [coenzyme A(4−)]: CHEBI:57287; formula C21H32N7O16P3S, charge -4; SMILES CC(C)(COP(=O)([O-])OP(=O)([O-])OC[C@H]1O[C@@H](n2cnc3c(N)ncnc32)[C@H](O)[C@@H]1OP(=O)([O-])[O-])[C@@H](O)C(=O)NCCC(=O)NCCS
Right side:
- malonyl-CoA [malonyl-CoA(5−)]: CHEBI:57384; formula C24H33N7O19P3S, charge -5; SMILES CC(C)(COP(=O)([O-])OP(=O)([O-])OC[C@H]1O[C@@H](n2cnc3c(N)ncnc32)[C@H](O)[C@@H]1OP(=O)([O-])[O-])[C@@H](O)C(=O)NCCC(=O)NCCSC(=O)CC(=O)[O-]
- NADPH [NADPH(4−)]: CHEBI:57783; formula C21H26N7O17P3, charge -4; SMILES NC(=O)C1=CN([C@@H]2O[C@H](COP(=O)([O-])OP(=O)([O-])OC[C@H]3O[C@@H](n4cnc5c(N)ncnc54)[C@H](OP(=O)([O-])[O-])[C@@H]3O)[C@@H](O)[C@H]2O)C=CC1
- H(+) [hydron]: CHEBI:15378; formula H, charge 1; SMILES [H+]
Reaction SMILES (left to right): [H]C(=O)CC(=O)[O-].NC(=O)C1=CC=C[N+]([C@@H]2O[C@H](COP(=O)([O-])OP(=O)([O-])OC[C@H]3O[C@@H](N4C=NC5=C4N=CN=C5N)[C@H](OP(=O)([O-])[O-])[C@@H]3O)[C@@H](O)[C@H]2O)=C1.CC(C)(COP(=O)([O-])OP(=O)([O-])OC[C@H]1O[C@@H](N2C=NC3=C2N=CN=C3N)[C@H](O)[C@@H]1OP(=O)([O-])[O-])[C@@H](O)C(=O)NCCC(=O)NCCS>>CC(C)(COP(=O)([O-])OP(=O)([O-])OC[C@H]1O[C@@H](N2C=NC3=C2N=CN=C3N)[C@H](O)[C@@H]1OP(=O)([O-])[O-])[C@@H](O)C(=O)NCCC(=O)NCCSC(=O)CC(=O)[O-].NC(=O)C1=CN([C@@H]2O[C@H](COP(=O)([O-])OP(=O)([O-])OC[C@H]3O[C@@H](N4C=NC5=C4N=CN=C5N)[C@H](OP(=O)([O-])[O-])[C@@H]3O)[C@@H](O)[C@H]2O)C=CC1.[H+]
Status: approved, chemically balanced.
Cross-references: KEGG R00740; MetaCyc RXN-8963

Enzymes curated in Swiss-Prot (2 proteins, 2 organisms):
- Sulfurisphaera tokodaii (strain DSM 16993 / JCM 10545 / NBRC 100140 / 7) (Sulfolobus tokodaii): mcr, Malonyl-CoA reductase (Q96YK1; experimental; PMID:17041055)
- Metallosphaera sedula (strain ATCC 51363 / DSM 5348 / JCM 9185 / NBRC 15509 / TH2): Msed_0709, Malonyl CoA reductase (NADP) (A4YEN2)

Literature: PMID:11948153, PMID:17041055, PMID:39019246, PMID:8354269, PMID:18079405, PMID:23325803
